Organism: Homo sapiens

Receptors in cell-cell communication lists:
- AR (Androgen receptor): listed by MetaLinksDB; metabolite inhibition; score 727
- ESR1 (Estrogen receptor): listed by MetaLinksDB; metabolite binding; score 800; metabolite activation
- PGR (Progesterone receptor): listed by MetaLinksDB; metabolite binding; score 800; metabolite activation
- SLC6A9 (Sodium- and chloride-dependent glycine transporter 1): listed by MetaLinksDB; metabolite inhibition; score 800

Ligand: Allylestrenol